Demethylisoalangiside (cpd08618) in ModelSEED biochemistry

formula C24H29NO10, charge 0, mass 491.0; SMILES C=C[C@H]1[C@H](O[C@@H]2O[C@H](CO)[C@@H](O)[C@H](O)[C@H]2O)OC=C2C(=O)N3CCc4cc(O)c(O)cc4[C@@H]3C[C@H]21; InChIKey ODZVWJRTEQQVCO-ICBTVIENSA-N

KEGG C11814

Consumed in:
- Demethylisoalangiside => Deacetylisoipecoside (rxn04118)
- Demethylisoalangiside <=> Isoalangiside (rxn04119)